interleukin 6 (IL6)
Organism: Homo sapiens

Receptors in cell-cell communication lists:
- IL6R / IL6RST: listed by Kirouac 2010